SCH 442416
Rattus norvegicus, Comparative Toxicogenomics Database, MeSH C416650

Interactions in context:
- [SCH 442416 co-treated with Oxygen deficiency] results in increased expression of GLUL mRNA (PMID 22969972)
- SCH 442416 inhibits the reaction [Inosine Monophosphate inhibits the reaction [Trinitrobenzenesulfonic Acid results in increased expression of IL1B protein]] (PMID 20868668)
- [Oxygen deficiency co-treated with SCH 442416] results in increased expression of KCNJ10 mRNA (PMID 24431311)
- [Oxygen deficiency co-treated with SCH 442416] results in increased expression of KCNJ2 mRNA (PMID 24431311)
- SCH 442416 inhibits the reaction [Inosine Monophosphate inhibits the reaction [Trinitrobenzenesulfonic Acid results in increased activity of MPO protein]] (PMID 20868668)
- [SCH 442416 co-treated with Oxygen deficiency] results in increased expression of SLC1A3 mRNA (PMID 22969972)
- SCH 442416 inhibits the reaction [Inosine Monophosphate inhibits the reaction [Trinitrobenzenesulfonic Acid results in increased expression of TNF protein]] (PMID 20868668)

Effects on cell and tissue processes:
- Rimonabant inhibits the reaction [SCH 442416 affects adult locomotory behavior] (PMID 21752341)
- SCH 442416 affects adult locomotory behavior (PMID 21752341)
- SCH 442416 inhibits the reaction [Raclopride results in decreased adult locomotory behavior] (PMID 21752341)
- SCH 442416 inhibits the reaction [Inosine Monophosphate inhibits the reaction [Trinitrobenzenesulfonic Acid results in increased lipid catabolic process]], in Colon (PMID 20868668)
- SCH 442416 inhibits the reaction [(3R)-((2,3-dihydro-5-methyl-3-((4-morpholinyl)methyl)pyrrolo-(1,2,3-de)-1,4-benzoxazin-6-yl)(1-naphthalenyl))methanone results in decreased synaptic signaling], in Brain (PMID 26526685)
